Caption: Conceptual model of the consequential pathways resulting from BMEC dysfunction in schizophrenia. (1) A disrupted paracellular structure allows blood materials including harmful substances to infiltrate into the brain parenchyma. (2) In the parenchyma, these blood materials activate astrocyte and/or microglia, causing them to release proinflammatory cytokines. (3) Astrocytic cytokines either activate microglia to release additional inflammatory cytokines or activate BMEC to release other proinflammatory cytokines, cytokine receptors, or adhesion molecules such as ICAM1. (4) Microglial cytokines stimulate the continued astrocytic release of proinflammatory cytokines that follow the positive feedback loop pathway described in (3). (5) Microglial cytokines also activate BMEC to release proinflammatory cytokines and other immune response molecules as described in (3). (6) Cytokines released by BMEC recruit other immune cells such as neutrophils, macrophages, B cells, and T cells. (7) Cytokines and adhesion molecules such as ICAM1 help immune cells to extravasate into the parenchyma. (8) Immune cells stimulate continued microglial and astrocytic activation and the subsequent release of proinflammatory cytokines, worsening BBB integrity.
Paper: The Role of Brain Microvascular Endothelial Cell and Blood-Brain Barrier Dysfunction in Schizophrenia. Sovannarath Pong, et al. Complex Psychiatry. 2020 Oct;6(1-2):30-46. PMC7673590, F2
Pathway figure: Brain Microvascular Endothelial Cell and Blood-Brain Barrier Dysfunction in Schizophrenia
